Kinetic measurements of one enzymatic reaction
Homo sapiens: dipeptidyl-peptidase IV (EC 3.4.14.5), DPP4 (P27487). Source: Isolation and characterization of dipeptidyl peptidase IV from human placenta (PMID 6751824).
  forward direction; tissue placenta; pH 8, 37 °C; Km(Lys-Pro-4-methoxy-2-naphthylamide) 1.6e-05 M, Vmax 0.0007167 katal g^-1, kcat/Km(Lys-Pro-4-methoxy-2-naphthylamide) 5.38e+06 M^-1 s^-1

Reaction: H2O + Lys-Pro-4-methoxy-2-naphthylamide <-> Lys-Pro + 4-Methoxy-2-naphthylamine (SABIO-RK)